RHEA:32895: 1,8-cineole 2-exo-monooxygenase

Enzyme classification: EC 1.14.14.56, 1,8-cineole 2-exo-monooxygenase
Equation: 1,8-cineole + reduced [NADPH--hemoprotein reductase] + O2 = 2-exo-hydroxy-1,8-cineole + oxidized [NADPH--hemoprotein reductase] + H2O + H(+)
Participants:
- 1,8-cineole: CHEBI:27961; formula C10H18O, charge 0; SMILES CC1(C)O[C@]2(C)CC[C@H]1CC2
- reduced [NADPH--hemoprotein reductase]: GENERIC:11964; reactive part FMNH2 (CHEBI:57618)
- O2 [dioxygen]: CHEBI:15379; formula O2, charge 0; SMILES O=O
- 2-exo-hydroxy-1,8-cineole: CHEBI:16271; formula C10H18O2, charge 0; SMILES CC1(C)O[C@]2(C)CC[C@H]1C[C@@H]2O
- oxidized [NADPH--hemoprotein reductase]: GENERIC:11965; reactive part FMN (CHEBI:58210)
- H2O [water]: CHEBI:15377; formula H2O, charge 0; SMILES O
- H(+) [hydron]: CHEBI:15378; formula H, charge 1; SMILES [H+]
Reaction SMILES (left to right): CC1(C)O[C@]2(C)CC[C@H]1CC2.CC1=C(C)C=C2C(=C1)NC1=C(NC(=O)NC1=O)N2C[C@H](O)[C@H](O)[C@H](O)COP(=O)([O-])[O-].O=O>>CC1(C)O[C@]2(C)CC[C@H]1C[C@@H]2O.CC1=C(C)C=C2C(=C1)/N=C1/C(=O)[N-]C(=O)N=C1N2C[C@H](O)[C@H](O)[C@H](O)COP(=O)([O-])[O-].[H]O[H].[H+]
Status: approved, chemically balanced.
Gene Ontology function: GO:0102320 1,8-cineole 2-exo-monooxygenase activity
Cross-references: MetaCyc RXN-4342; KEGG R10076

Enzymes curated in Swiss-Prot (1 proteins, 1 organisms):
- Homo sapiens (Human): CYP3A4, Cytochrome P450 3A4 (P08684; experimental; PMID:11159812)

Literature: PMID:12016226, PMID:11159812, PMID:18270198, PMID:11695850
